glutathionylspermidine biosynthesis (MetaCyc pathway; reactions matched in BKMS-react)

- glutathionylspermidine synthase (EC 6.3.1.8) [Escherichia coli K-12 gss]; trypanothione synthase (EC 6.3.1.9): glutathione + spermidine + ATP = glutathionylspermidine + ADP + phosphate
   note: natural substrates
   ids: KEGG R01917; MetaCyc GSPSYN-RXN; SABIO-RK 1971; BRENDA BR99
Gene names in square brackets are Swiss-Prot proteins with that EC number.